# Dnr regulon

Organism: Ralstonia metallidurans CH34
Source: RegPrecise 3
Regulator type: Transcription factor
Regulation mode: activator
Size: 11 genes in 2 operons
Method: comparative genomics reconstruction; positions are relative to the first gene's start codon

Regulated operons:
- Rmet_3172-Rmet_3171-Rmet_3170-Rmet_3169-Rmet_3168. Site: CGTTGACTCGTGTCAATC at -118 (score 5.6). Genes: Rmet_3172: Nitrite reductase NirS (Cytochrome cd1); Rmet_3171: cytochrome c, class I; Rmet_3170: heme d1 biosynthesis protein (NirJ); Rmet_3169: C-type cytochrome (NirN); Rmet_3168: Uroporphyrin-III C-methyltransferase.
- nosZ-nosR-nosD-nosF-nosY-nosL. Site: ACATGACTTATGTCAAGC at -165 (score 5.1). Genes: nosZ (Rmet_4917): nitrous oxide reductase; nosR (Rmet_4916): putative transmembrane regulatory protein nosR; nosD (Rmet_4915): putative copper binding periplasmic protein; nosF (Rmet_4914): putative copper ATP-binding ABC transporter; nosY (Rmet_4913): putative NosY transmembrane protein; nosL (Rmet_4912): NosL family protein.

Biological process: Denitrification
Effector: Nitric oxide
Regulator family: CRP
Regulator locus tag: Rmet_4521
Regulog: Dnr - Ralstonia
